butaprost
Mus musculus, Comparative Toxicogenomics Database, MeSH C048491

Butaprost results in increased expression of protein:
- Birc5 (PMID 21268125)

Butaprost results in increased activity of protein:
- Ptger2 (PMID 30503586)

Butaprost results in increased phosphorylation of protein:
- Stat3 (PMID 21268125)

Interactions in context:
- butaprost inhibits the reaction [[Indomethacin results in decreased activity of PTGS2 protein] which results in decreased expression of BIRC5 protein] (PMID 21268125)
- butaprost promotes the reaction [alternariol results in increased expression of CCND1 protein] (PMID 30503586)
- [RTKI cpd results in decreased activity of EGFR protein] which results in decreased susceptibility to butaprost (PMID 21268125)
- butaprost promotes the reaction [alternariol results in increased expression of PTGER2 protein] (PMID 30503586)
- butaprost inhibits the reaction [[Indomethacin results in decreased activity of PTGS2 protein] which results in decreased phosphorylation of STAT3 protein] (PMID 21268125)
- butaprost promotes the reaction [alternariol results in increased expression of PTGS2 protein] (PMID 30503586)

Effects on cell and tissue processes:
- butaprost inhibits the reaction [Hemin results in increased positive regulation of cell death], in Cerebral Cortex, Neurons, Cells, Cultured (PMID 25451967)
